GPR25
Organism: Homo sapiens
Identifier: O00155
Protein name: C-X-C chemokine receptor GPR25

Regulation collected from pathway and interaction resources:
1. RETN (Resistin) acts on GPR25 [CellTalkDB, HuRI; PMID 32103204]
2. E2F4 (Transcription factor E2F4) regulates transcription of GPR25 [HTRIdb; PMID 17531812]
3. Binding partners, no direction known: CREB3L1 [HuRI, IntAct; PMID 25416956, 31515488, 32296183]; FATE1 [HuRI, IntAct; PMID 25416956, 32296183]; GGT7 [HuRI, IntAct; PMID 25416956, 32296183]; KASH5 [HuRI, IntAct; PMID 25416956, 32296183]

Intercellular roles and location: cell surface, extracellular, plasma membrane, plasma membrane transmembrane, receptor, transmembrane